Pathway figure: Effects of Nec-1 in programmed cell death
Paper: Necrostatin-1 and necroptosis inhibition: Pathophysiology and therapeutic implications. Liyuan Cao, et al. Pharmacol Res. 2021 Jan;163:105297-105297. PMC7962892, F2
Possible Homo sapiens genes, matched automatically to the figure's text: UQCRFS1, RIPK1, RALBP1, KRR1, PCSK1, RIPK3, MPRIP, MLKL, FADD

Caption: The effects of Nec-1 in programmed cell death. (A) 2D and 3D structures of Nec-1. Nec-1 is a type of alkaloid with small molecule weight, identified as an inhibitor of RIP1 and IDO. (B) Nec-1 halts the necroptosis signaling pathways by inhibiting RIPI signaling cascades. Furthermore, Nec-1 also affects necroptosis by targeting ROS. Nec-1 inhibits apoptosis by targeting RIP1 when the cell undergoes signaling pathway of RDA, yet it loses this anti-apoptosis effect when the pathway is RIA.
